Organism: Macaca mulatta (Rhesus macaque)

Sub-pathway: D-glyceraldehyde 3-phosphate from glycerone phosphate
Step 1 of 1: Triosephosphate isomerase, gene TPI1, UniProt P15426, EC 5.3.1.1, 4.2.3.3
  dihydroxyacetone phosphate = methylglyoxal + phosphate [RHEA:17937]
  D-glyceraldehyde 3-phosphate <=> dihydroxyacetone phosphate [RHEA:18585]
  Location: Cytoplasm
  Evidence for the pathway: by sequence model

Pathway: glycolysis (carbohydrate degradation) in Macaca mulatta (Rhesus macaque).
